Ortholog: spore germination protein AB
KEGG ortholog K06289
Symbol: gerAB

[Functional classification]
- KEGG Orthology (KO) > Brite Hierarchies > Protein families: signaling and cellular processes > Transporters
- Transporters > Other transporters > Electrochemical potential-driven transporters

[Genes in model organisms]
- Bacillus subtilis subsp. subtilis 168: gerAB

[Cross-references]
- TC: 2.A.3.9.1

[References]
- Setlow P. Spore germination. Curr Opin Microbiol 6:550-6 (2003) doi:10.1016/j.mib.2003.10.001
- Lovdal IS et al. Role of the gerA operon in L-alanine germination of Bacillus licheniformis spores. BMC Microbiol 12:34 (2012) doi:10.1186/1471-2180-12-34
